Regulon: T-box(Asn) regulon
Species: Staphylococcus aureus subsp. aureus N315
Database: RegPrecise 3
Biological process: Amino acid metabolism
Effector: Asn-tRNA
Regulator family: RF00230
Regulog: T-box(Asn) - Staphylococcaceae
Regulator type: RNA regulatory element
Size: 2 genes in 1 operons
Method: comparative genomics reconstruction; positions are relative to the first gene's start codon

Regulated operons:
Operon hisS-aspS
  Element: AATCTAACTAAGATT... at -366 (score 49.8)
  hisS (SA1457): Histidyl-tRNA synthetase (EC 6.1.1.21)
  aspS (SA1456): Aspartyl-tRNA synthetase (EC 6.1.1.12)
